# chitin deacetylase
KEGG ortholog K01452
EC: 3.5.1.41

[Reactions catalysed]
  Chitin + n H2O <=> Chitosan + n Acetate (R02333)

[Pathways]
  Amino sugar and nucleotide sugar metabolism (map00520)
  Metabolic pathways (map01100)

[Functional classification]
  Enzymes > 3. Hydrolases > 3.5  Acting on carbon-nitrogen bonds, other than peptide bonds > 3.5.1  In linear amides > 3.5.1.41  chitin deacetylase

[Genes in model organisms]
  Saccharomyces cerevisiae (budding yeast): CDA1, CDA2

[Cross-references]
  COG: COG0726
  GO: 0004099

[References]
  Mishra C et al. Cloning and expression of two chitin deacetylase genes of Saccharomyces cerevisiae. PMID:9133736
